Relations of Homo sapiens ZDHHC8BP in Comparative Toxicogenomics Database, through Pathway Commons
This database curates links between chemicals and genes. Its gene-to-gene pairs are inferred by rule, often only because both genes are linked to the same chemical, so the cited papers may not show a direct effect.

ZDHHC8BP has its expression controlled by NOG [PMID 27188386].
ZDHHC8BP is affected by 17beta-estradiol [PMID 31614463]; BKM120 [PMID 36139627]; Resveratrol [PMID 23557933]; acrylamide [PMID 32763439]; all-trans-retinoic acid [PMID 21934132]; belinostat [PMID 27188386]; benzo[a]pyrene [PMID 27901495]; benzo[e]pyrene [PMID 30157460]; butanal [PMID 26079696]; diazinon [PMID 22964155]; dorsomorphin [PMID 27188386]; folic acid [PMID 21867686]; methapyrilene [PMID 30157460]; propanal [PMID 26079696]; sotorasib [PMID 36139627]; trametinib [PMID 36139627]; trichostatin A [PMID 27188386]; triclosan [PMID 30510588]; valproic acid [PMID 25979313, 26272509, 27188386, 29154799, 37505509]; vorinostat [PMID 27188386].